# dTMP kinase
EC 2.7.4.9
Class: Transferases > Transferring phosphorus-containing groups > Phosphotransferases with a phosphate group as acceptor
Systematic name: ATP:dTMP phosphotransferase
Also called: thymidine monophosphate kinase; thymidylate kinase; thymidylate monophosphate kinase; thymidylic acid kinase; thymidylic kinase; deoxythymidine 5'-monophosphate kinase; TMPK; thymidine 5'-monophosphate kinase

## Reaction
- ATP + dTMP = ADP + dTDP

## Reactions in KEGG
- ATP + dTMP <=> ADP + dTDP (R02094)
- ATP + dUMP <=> ADP + dUDP (R02098)

## Substrates
- ATP; dTMP

## Products
- ADP; dTDP

## Pathways
- Pyrimidine metabolism (map00240)
- Metabolic pathways (map01100)

## Orthologs
- dTMP kinase (tmk, DTYMK, K00943): human DTYMK; budding yeast CDC8; Arabidopsis ZEU1; E. coli tmk

## History
- EC 2.7.4.9 created 1965

## References
- HURWITZ J. The enzymatic incorporation of ribonucleotides into polydeoxynucletide material. J Biol Chem 234:2351-8 (1959) PMID:14405566
- Kielley RK. Purification and properties of thymidine monophosphate kinase from mouse hepatoma. J Biol Chem 245:4204-12 (1970) PMID:4323166
- Nelson DJ and Carter CE. Purification and characterization of Thymidine 5-monophosphate kinase from Escherichia coli B. J Biol Chem 244:5254-62 (1969) PMID:4899016
